Compound: Quizalofop-P-tefuryl
KEGG compound C18764

## Properties
  Formula: C22H21ClN2O5
  Exact mass: 428.1139
  Mol weight: 428.86

## Classification
  Pesticides > Pesticides > Herbicides > Phenoxy herbicides

## Cross-references
  CAS: 119738-06-6
  PubChem: 124489438
